SGMS1-AS1 (Homo sapiens): relations recorded in Comparative Toxicogenomics Database

SGMS1-AS1 is affected by gold molecular entity [PMID 34973136].